MNXR121029: 2-glutathionyl-2-methylbut-3-en-1-ol dehydrogenase

Reaction: 2 NADH (MNXM10) + 2-glutathionyl-2-methylbut-3-enoate (MNXM162492) + 3 H(+) (MNXM1) = 2-glutathionyl-2-methylbut-3-en-1-ol (MNXM162357) + 2 NAD(+) (MNXM8) + H2O (WATER)
Mass and charge balanced.
EC numbers: 1.1.1.398 (2-glutathionyl-2-methylbut-3-en-1-ol dehydrogenase)

The same reaction in each source database:
- MetaCyc RXN-17599: 2-(glutathion-S-yl)-2-methylbut-3-en-1-ol + H2O + 2 NAD+ => 2-(glutathion-S-yl)-2-methylbut-3-enoate + 2 NADH + 3 H+
- Rhea 12156: 2-glutathionyl-2-methylbut-3-en-1-ol + 2 NAD(+) + H2O = 2-glutathionyl-2-methylbut-3-enoate + 2 NADH + 3 H(+)
- ModelSEED rxn42328: H2O + 2 NAD + 2-(glutathion-S-yl)-2-methylbut-3-en-1-ol = 2 NADH + 3 H+ + 2-(glutathion-S-yl)-2-methylbut-3-enoate
